# CueR regulon

Organism: Pseudomonas entomophila L48
Source: RegPrecise 3
Regulator type: Transcription factor
Regulation mode: activator (repressor)
Size: 3 genes in 2 operons
Method: comparative genomics reconstruction; positions are relative to the first gene's start codon

Regulated operons:
Operon copA-cueR
  Site: ACCTTGACCGCATGGCAAGGT at -55 (score 5.3)
  copA (PSEEN0669): Copper-translocating P-type ATPase (EC 3.6.3.4)
  cueR (PSEEN0668): Copper-responsive transcriptional regulator, MerR family
Operon copZ
  Site: ACCTTGCCCCGATGGCAAGGT at -56 (score 5.9)
  copZ (PSEEN0671): Copper chaperone

Biological process: Copper resistance
Effector: Copper ion, (Cu+)
Regulator family: MerR
Regulator locus tag: PSEEN0668
Regulog: CueR - Pseudomonadaceae
